Organism: Homo sapiens

Ligands in cell-cell communication lists:
- MDK (Midkine): listed by CellChatDB (via LIANA), CellChatDB v2, Cellinker (via LIANA), LIANA consensus; MK signalling; secreted signaling; PMID 28356350
- PTN (Pleiotrophin): listed by CellChatDB (via LIANA), CellChatDB v2, Cellinker (via LIANA), LIANA consensus; PTN signalling; secreted signaling; PMID 28356350, 25620911

Receptor: NCL